Alanine and Aspartate Metabolism in Escherichia coli ABU 83972
Subsystem of iECABU_c1320, a genome-scale metabolic model of Escherichia coli ABU 83972. It holds 10 reactions and 13 genes.

reaction | equation | compartment | EC | gene rule | PMID
Alanine racemase | L-Alanine <=> D-Alanine | cytosol | 5.1.1.1 | dadX or alr | -
D-Amino acid dehydrogenase | D-Alanine + Flavin adenine dinucleotide oxidized + H2O => Flavin adenine dinucleotide reduced + Ammonium + Pyruvate | cytosol | 1.4.99.1 | dadA | -
L-alanine transaminase | 2-Oxoglutarate + L-Alanine <=> L-Glutamate + Pyruvate | cytosol | 2.6.1.2 | yfbQ or yfdZ | -
Aspartate transaminase | 2-Oxoglutarate + L-Aspartate <=> L-Glutamate + Oxaloacetate | cytosol | 2.6.1.1 | aspC | -
L-asparaginase | L-Asparagine + H2O => L-Aspartate + Ammonium | periplasm | 3.5.1.38, 3.5.5.4, 3.5.1.1 | ansB | -
Valine-pyruvate aminotransferase | 3-Methyl-2-oxobutanoate + L-Alanine => Pyruvate + L-Valine | cytosol | 2.6.1.66 | avtA | -
L-asparaginase | L-Asparagine + H2O => L-Aspartate + Ammonium | cytosol | 3.5.1.38, 3.5.5.4, 3.5.1.1 | ansA or ybiK | -
Asparagine synthase (glutamine-hydrolysing) | L-Aspartate + ATP + L-Glutamine + H2O => AMP + L-Asparagine + L-Glutamate + H+ + Diphosphate | cytosol | 6.3.5.4 | asnB | -
Asparagine synthetase | L-Aspartate + ATP + Ammonium => AMP + L-Asparagine + H+ + Diphosphate | cytosol | 6.3.1.1, 6.3.5.4 | asnA | -
L-aspartase | L-Aspartate => Fumarate + Ammonium | cytosol | 4.3.1.1 | aspA | -

Genes: dadX, alr, yfbQ, yfdZ, ansA, ybiK, ansB, asnB, asnA, aspA, aspC, dadA, avtA